A narrative scenario model of controlled homeostatic DAMP-promoted pathways in light of the exposome and AOP concepts
Role of Damage-Associated Molecular Patterns in Light of Modern Environmental Research: A Tautological Approach. Walter Gottlieb Land. Int J Environ Res. 2020 Aug 9 :1-22. PMC7415330, F3

Schematic representation of a narrative scenario model of controlled homeostatic DAMP-promoted pathways in light of the exposome and AOP concepts. The figure shows the first part of key events (KEs). The initiating event expressed by DAMPs↔PRMs interaction (MIE) leads to a sequential cascade of cellular, tissue, and organ responses (key events = KEs), linked to each other by key event relationship (KER). DAMP-promoted, failing (!) stress responses (KE1–n) result in subroutines of regulated cell death (KE2–n) that are associated with release of DAMPs. DAMPs (together with MAMPs in case of infectious injury) are sensed by PRMs to trigger activation of innate immune cells (KE3–n), which trigger the fourth key event in terms of innate immune inflammatory responses. AO adverse outcome, AOP adverse outcome pathway, DAMPs damage-associated molecular patterns, DCs dendritic cells, DDR DNA damage response, ECs endothelial cells, EpCs epithelial cells, HSR heat shock response, KE key event, KER key event relationship, MAMPs microbe-associated molecular patterns, MIE molecular initiating event, MØ macrophages, PMNs polymorphonuclear neutrophils, PRMs pattern recognition molecules, RCD regulated cell death, UPR unfolded protein response.Sources: Smith et al. (), Escher et al. (), Leist et al. () and Vinken et al. ()
